# Microparticles
Organism: Homo sapiens
Source: Vesiclepedia, vesicle

Members (3111):
1. 2, A1BG, A2M, AARS1, AARS2, ABCB1, ABCB6, ABCC1, ABCC2, ABCC4, ABCC5, ABCE1, ABCF1, ABHD10, ABHD12, ABHD14B, ABHD16A, ABI1, ABI3, ABI3BP, ACAA1, ACAA2, ACACA, ACAD9, ACADM, ACADS, ACADSB, ACADVL, ACAP3, ACAT1, ACAT2, ACE, ACHE, ACLY, ACO1, ACO2, ACOT13, ACOT7, ACOT9, ACOX1, ACOX2, ACP1, ACP2, ACP3, ACP5, ACSL1, ACSL3, ACSL4, ACTA1, ACTA2
2. ACTB, ACTBL2, ACTC1, ACTG1, ACTN1, ACTN2, ACTN4, ACTR1A, ACTR1B, ACTR2, ACTR3, ACTR3B, ADA, ADA2, ADAM10, ADAMTS13, ADCY10, ADD1, ADD2, ADGRB2, ADGRE5, ADGRL2, ADGRV1, ADH1A, ADH1B, ADH5, ADIPOQ, ADK, ADPGK, ADPRH, ADPRS, ADRM1, ADSL, ADSS2, AEBP1, AFAP1L1, AFDN, AFG3L2, AFM, AFP, AGAP2, AGK, AGL, AGPAT1, AGPAT5, AGPS, AGRN, AGT, AHCY, AHNAK
3. AHSA1, AHSG, AIFM1, AIMP2, AK1, AK2, AK3, AK4, AKAP11, AKAP17A, AKR1A1, AKR1B1, AKR1B10, AKR1C1, AKR1C2, AKR7A2, ALAD, ALB, ALCAM, ALDH16A1, ALDH18A1, ALDH1A1, ALDH1A2, ALDH1A3, ALDH1B1, ALDH1L1, ALDH2, ALDH3A1, ALDH3B1, ALDH4A1, ALDH7A1, ALDH9A1, ALDOA, ALDOB, ALDOC, ALKBH4, ALOX12, ALOX5, ALPK2, ALPL, ALS2, ALYREF, AMBP, AMH, AMPD2, AMY1A, AMY1B, AMY1C, AMY2B, ANAPC1
4. ANGPTL6, ANK1, ANK2, ANK3, ANKRD33, ANO10, ANO6, ANPEP, ANTXR2, ANXA1, ANXA10, ANXA11, ANXA13, ANXA2, ANXA3, ANXA4, ANXA5, ANXA6, ANXA7, AOC3, AOX1, AP1B1, AP1G1, AP1M1, AP1S2, AP2A1, AP2B1, AP2M1, AP2S1, AP3B1, AP3D1, AP3M1, AP3S1, APC, APCS, APEH, APEX1, APH1A, APMAP, APOA1, APOA2, APOB, APOC1, APOC2, APOC3, APOC4, APOD, APOE, APOF, APOH
5. APOL1, APOL4, APOM, APP, APPL2, APRT, AQP1, AQP2, ARAF, ARAP1, ARCN1, ARF1, ARF3, ARF4, ARF5, ARF6, ARG1, ARHGAP1, ARHGAP17, ARHGAP18, ARHGAP25, ARHGAP4, ARHGAP45, ARHGAP5, ARHGAP6, ARHGDIA, ARHGDIB, ARHGEF1, ARHGEF10L, ARHGEF15, ARHGEF2, ARID1A, ARID5B, ARIH1, ARL14EP, ARL2, ARL6, ARL6IP5, ARL8A, ARL8B, ARMCX3, ARPC1B, ARPC2, ARPC3, ARPC4, ARPC5, ARPC5L, ARRB1, ARRDC1, ARSF
6. ARSI, ASAH1, ASH1L, ASL, ASMTL, ASNS, ASPRV1, ASS1, ASXL1, ATAD2, ATAD3A, ATAD3B, ATG3, ATG7, ATIC, ATL1, ATL2, ATL3, ATMIN, ATP13A2, ATP13A4, ATP1A1, ATP1A2, ATP1A3, ATP1B1, ATP1B3, ATP2A1, ATP2A2, ATP2A3, ATP2B1, ATP2B3, ATP2B4, ATP5F1A, ATP5F1B, ATP5F1C, ATP5F1D, ATP5MC1, ATP5ME, ATP5MF, ATP5MG, ATP5MK, ATP5PB, ATP5PD, ATP5PF, ATP5PO, ATP6AP2, ATP6V0A1, ATP6V0C, ATP6V0D1, ATP6V1A
7. ATP6V1B1, ATP6V1B2, ATP6V1C1, ATP6V1D, ATP6V1E1, ATP6V1F, ATP6V1G1, ATRN, AURKAIP1, AVEN, AVL9, AZGP1, AZU1, B2M, B3GNT5, BABAM2, BAIAP2, BAIAP2L1, BANF1, BASP1, BAX, BAZ1B, BBX, BCAM, BCAP31, BCAT2, BCHE, BCL9, BCS1L, BDKRB2, BHMT, BID, BIN2, BIRC6, BLM, BLMH, BLTP1, BLVRA, BLVRB, BPI, BPIFA1, BPIFB1, BPNT2, BPTF, BRD4, BRI3BP, BRME1, BROX, BRSK1, BRWD1
8. BSG, BST1, BST2, BTBD17, BTD, BTF3, BTK, BUB3, BZW1, C11orf52, C1QA, C1QB, C1QBP, C1QC, C1QTNF3, C1R, C1RL, C1S, C1orf53, C2, C2orf88, C3, C4A, C4B, C4BPA, C4BPB, C5, C5AR1, C6, C7, C8A, C8B, C8G, C9, CA1, CA12, CA2, CA4, CAB39, CAB39L, CACNA2D1, CACYBP, CAD, CADPS, CALB2, CALCR, CALD1, CALM1, CALM2, CALM3
9. CALML5, CALR, CALR3, CALU, CAMK1, CAMK2D, CAMP, CAMSAP1, CAND1, CANX, CAP1, CAPG, CAPN1, CAPN2, CAPN7, CAPNS1, CAPZA1, CAPZA2, CAPZB, CARD14, CARD16, CARD19, CARM1, CARMIL3, CARS1, CASK, CASP14, CASP3, CASP4, CASP6, CASS4, CASZ1, CAT, CAV1, CAVIN1, CAVIN2, CBARP, CBR1, CBR3, CBX1, CBX3, CCDC136, CCDC142, CCDC66, CCDC7, CCDC82, CCDC88C, CCL21, CCL23, CCL5
10. CCR1, CCR5, CCT2, CCT3, CCT4, CCT5, CCT6A, CCT6B, CCT7, CCT8, CCZ1, CCZ1B, CD101, CD109, CD14, CD151, CD19, CD1A, CD1C, CD2, CD22, CD226, CD247, CD276, CD28, CD2AP, CD300A, CD302, CD34, CD36, CD37, CD38, CD3D, CD3E, CD4, CD44, CD46, CD47, CD48, CD5, CD53, CD59, CD5L, CD6, CD63, CD70, CD74, CD81, CD82, CD84
11. CD8A, CD9, CD99, CDC25C, CDC37, CDC37L1, CDC42, CDC42BPA, CDC42SE2, CDC5L, CDH1, CDH13, CDH23, CDH4, CDH5, CDIPT, CDK1, CDKAL1, CDS2, CDSN, CEACAM1, CEACAM5, CEACAM6, CEACAM8, CEBPB, CEBPZ, CENPE, CENPI, CEP135, CEP152, CEP57L1, CES1, CFAP69, CFB, CFH, CFHR1, CFHR2, CFI, CFL1, CFL2, CFP, CHADL, CHAMP1, CHCHD3, CHD2, CHI3L1, CHIT1, CHMP1A, CHMP2A, CHMP2B
12. CHMP4A, CHMP4B, CHMP5, CHMP6, CHP1, CHPF2, CIB1, CILP2, CISD1, CISD2, CIT, CKAP2, CKAP4, CKAP5, CKB, CKM, CLASP1, CLDN1, CLDN3, CLDN4, CLEC11A, CLEC1B, CLEC3B, CLIC1, CLIC2, CLIC3, CLIC4, CLIC5, CLIC6, CLINT1, CLPTM1L, CLPX, CLTA, CLTB, CLTC, CLTCL1, CLU, CMAS, CMPK1, CMTM5, CMTM6, CNDP2, CNN2, CNOT1, CNP, CNPY2, CNRIP1, CNST, CNTN5, CNTROB
13. COG1, COL15A1, COL18A1, COL4A2, COL5A1, COL6A1, COL6A2, COL6A3, COLEC10, COLEC11, COMT, COPA, COPB1, COPB2, COPE, COPG1, COPG2, COPS2, COPS3, COPS4, COPS5, COPS8, COPZ1, COQ6, CORO1A, CORO1B, CORO1C, CORO7, COTL1, COX17, COX18, COX4I1, COX5A, COX5B, COX6B1, COX6C, COX7A2, CP, CPB2, CPD, CPEB4, CPM, CPN1, CPN2, CPNE1, CPNE2, CPNE3, CPNE5, CPNE7, CPNE8
14. CPOX, CPT1A, CPT1B, CPT2, CR1, CR2, CRABP2, CRB1, CRIP2, CRKL, CRLF3, CRMP1, CRP, CRTAP, CRYAB, CRYL1, CRYZ, CS, CSE1L, CSK, CSNK2A1, CSNK2A2, CSNK2A3, CSNK2B, CSPG4, CSRP1, CST7, CSTA, CSTB, CTNNA1, CTNNAL1, CTNNB1, CTPS1, CTSA, CTSB, CTSC, CTSD, CTSG, CTSL, CTSS, CTTN, CTTNBP2, CTTNBP2NL, CUBN, CUL1, CUL2, CUL4A, CUL4B, CUL5, CUL7
15. CUTA, CXXC1, CYB5B, CYB5R1, CYB5R3, CYBA, CYBB, CYBRD1, CYC1, CYCS, CYFIP1, CYFIP2, CYP27A1, CYP4F3, CYP4Z1, CYP51A1, CYRIB, CYSTM1, CYTIP, DAAM1, DACT1, DAD1, DAP3, DAPP1, DARS1, DBI, DBN1, DBNL, DCD, DCTN1, DCTN2, DCTN4, DCXR, DDAH1, DDAH2, DDB1, DDOST, DDT, DDX1, DDX17, DDX21, DDX23, DDX39A, DDX39B, DDX3X, DDX5, DDX52, DDX6, DECR1, DEF6
16. DEFA1B, DEFA3, DENND4A, DERA, DES, DGKA, DHRS7, DHX15, DHX29, DHX30, DHX33, DHX36, DHX40, DHX9, DIABLO, DIAPH1, DIP2B, DKC1, DLAT, DLD, DLST, DMBT1, DMTN, DMXL1, DNAH10, DNAH11, DNAH9, DNAJA1, DNAJA2, DNAJA3, DNAJB11, DNAJB6, DNAJC11, DNAJC13, DNAJC3, DNAJC30, DNAJC5, DNAJC5B, DNAJC7, DNASE1L3, DNM1, DNM1L, DNM2, DOCK10, DOCK2, DOCK6, DOCK8, DOK6, DPEP1, DPM1
17. DPP3, DPP4, DPP7, DPP9, DPY19L4, DPYSL2, DPYSL3, DRG1, DSC1, DSC3, DSG1, DSP, DSTN, DTD1, DTHD1, DTX3, DUSP3, DUT, DYNC1H1, DYNC1LI1, DYNC2H1, DYNLL1, DYSF, ECE1, ECH1, ECHS1, ECI1, ECI2, ECM1, ECPAS, ECT2, EDIL3, EEA1, EEF1A1, EEF1A1P5, EEF1A2, EEF1B2, EEF1D, EEF1E1, EEF1G, EEF2, EFEMP1, EFHD1, EFHD2, EFR3A, EFTUD2, EGF, EGFR, EHD1, EHD2
18. EHD3, EHD4, EHHADH, EIF2AK2, EIF2S1, EIF2S2, EIF2S3, EIF3A, EIF3B, EIF3C, EIF3CL, EIF3D, EIF3E, EIF3F, EIF3H, EIF3I, EIF3K, EIF3L, EIF3M, EIF4A1, EIF4A2, EIF4A3, EIF4G1, EIF5, EIF5A, EIF5AL1, EIF5B, ELANE, ELAVL1, ELMO1, ELOC, ELP3, EMC8, EMD, EMILIN1, EML2, EML5, ENDOD1, ENG, ENO1, ENO2, ENO3, ENPP1, ENPP3, ENTPD1, EPB41, EPB41L2, EPB41L3, EPB42, EPCAM
19. EPG5, EPHX1, EPPK1, EPRS1, EPS8, EPS8L1, EPS8L2, EPSTI1, EPX, ERAP1, ERBIN, ERGIC1, ERICH6B, ERLIN1, ERLIN2, ERO1A, ERP29, ERP44, ESAM, ESD, ESPNL, ESYT1, ESYT2, ETF1, ETFA, ETFB, ETV3, EVI2B, EVL, EVPL, EWSR1, EXOC3L1, EXOC4, EXT1, EXT2, EZR, F10, F11R, F12, F13A1, F13B, F2, F3, F5, F8, F9, FABP3, FABP5, FAH, FAM135B
20. FAM162A, FAM184B, FAM3C, FAM83B, FAP, FARSA, FARSB, FAS, FASN, FAT1, FAT4, FAU, FBL, FBLN1, FBP1, FBXO22, FBXO7, FBXW11, FCER1G, FCER2, FCGBP, FCGR1A, FCGR2C, FCGRT, FCN1, FCN2, FCN3, FDFT1, FDPS, FERMT3, FGA, FGB, FGF23, FGFR1, FGFR2, FGG, FGL2, FGR, FH, FHL1, FHOD1, FILIP1, FKBP10, FKBP11, FKBP1A, FKBP2, FKBP4, FKBP7, FLG, FLG2
21. FLII, FLNA, FLNB, FLNC, FLOT1, FLOT2, FMNL1, FMNL3, FN1, FN3K, FN3KRP, FOLR1, FOXE1, FRK, FRMD7, FRYL, FSCN1, FSTL1, FTH1, FTL, FTO, FUBP1, FUCA1, FUS, FYB1, FYN, G3BP2, G6PD, GAA, GABPB2, GABRB2, GALK1, GALM, GALNT1, GALNT2, GALNTL6, GAN, GANAB, GAPDH, GAPDHS, GAPT, GARS1, GART, GATD3, GBA1, GBE1, GBP2, GC, GCA, GCC2
22. GCLC, GCN1, GDI1, GDI2, GFAP, GFPT1, GFUS, GGCT, GGH, GGN, GGT1, GGT5, GIMAP1, GIMAP2, GIMAP4, GIPC1, GJB5, GLB1, GLG1, GLIPR2, GLO1, GLOD4, GLRX, GLRX3, GLS, GLUD1, GLUD2, GLYAT, GMFG, GMPPA, GMPPB, GMPR, GMPS, GNA11, GNA12, GNA13, GNA14, GNA15, GNAI1, GNAI2, GNAI3, GNAL, GNAQ, GNAS, GNAT2, GNAZ, GNB1, GNB2, GNB3, GNB4
23. GNE, GNG10, GNG12, GNG2, GNG5, GNG7, GNPAT, GNPDA1, GNS, GOLGA7, GOLPH3L, GOLT1B, GOT1, GOT2, GP1BA, GP1BB, GP5, GP6, GP9, GPATCH8, GPD2, GPI, GPLD1, GPN2, GPR150, GPRC5A, GPRC5C, GPS1, GPSM3, GPT2, GPX1, GPX3, GPX4, GRAP2, GRB10, GRB2, GRHPR, GRIN1, GRIN2A, GRN, GRPEL1, GRWD1, GSN, GSPT1, GSR, GSS, GSTA1, GSTK1, GSTM1, GSTM3
24. GSTO1, GSTP1, GTF2I, GTF3A, GTPBP2, GUCD1, GUCY1A1, GUCY1B1, GYG1, GYPA, GYPC, GYS1, GYS2, GZMK, GZMM, H1-1, H1-10, H1-2, H1-3, H1-4, H1-5, H1-6, H2AC1, H2AC12, H2AC14, H2AC15, H2AC18, H2AC4, H2AC7, H2AJ, H2AX, H2AZ1, H2AZ2, H2BC1, H2BC12, H2BC13, H2BC17, H2BC21, H2BC3, H2BC5, H2BC7, H2BC9, H3-3A, H3-4, H3C11, H3C15, H4C4, H4C7, H6PD, HABP2
25. HACD3, HADH, HADHA, HADHB, HARS1, HARS2, HAS1, HBA2, HBB, HBD, HBE1, HBG1, HBG2, HCFC1, HCK, HCST, HDAC2, HDX, HEATR9, HEBP1, HEBP2, HECTD1, HECTD3, HELZ2, HEXA, HEXB, HGD, HGFAC, HGS, HIBADH, HIBCH, HIDE1, HINT1, HINT2, HIPK4, HK1, HK3, HLA-A, HLA-B, HLA-C, HLA-DPA1, HLA-DPB1, HLA-DQA1, HLA-DQA2, HLA-DQB1, HLA-DRA, HLA-DRB1, HLA-DRB3, HLA-DRB4, HLA-DRB5
26. HLA-E, HM13, HMGB2, HMGCL, HMGCS1, HMOX1, HMOX2, HNRNPA1, HNRNPA2B1, HNRNPA3, HNRNPAB, HNRNPC, HNRNPCL1, HNRNPD, HNRNPF, HNRNPH1, HNRNPK, HNRNPL, HNRNPLL, HNRNPM, HNRNPR, HNRNPU, HNRNPUL1, HNRNPUL2, HOXA4, HOXB4, HP, HPCA, HPCAL1, HPGD, HPR, HPRT1, HPS4, HPSE, HPSE2, HPX, HRAS, HRG, HRNR, HSD17B10, HSD17B11, HSD17B12, HSD17B2, HSD17B4, HSDL1, HSP90AA1, HSP90AA2P, HSP90AB1, HSP90B1, HSPA12A
27. HSPA13, HSPA1A, HSPA1B, HSPA1L, HSPA2, HSPA4, HSPA4L, HSPA5, HSPA6, HSPA7, HSPA8, HSPA9, HSPB1, HSPB8, HSPBP1, HSPD1, HSPE1, HSPG2, HSPH1, HTR2B, HTT, HUWE1, HVCN1, HYCC1, HYOU1, IARS1, ICAM1, ICAM2, ICAM3, ICAM4, IDH1, IDH2, IDH3A, IDI1, IDO1, IER3IP1, IFITM1, IFITM2, IFT25, IGF2BP1, IGF2R, IGFALS, IGFBP2, IGHG1, IGHG3, IGHM, IGHV3-11, IGHV3-7, IGHV4-31, IGLL1
28. IGSF3, IGSF8, IKBKB, IKZF5, IL10, IL16, IL4I1, ILF2, ILF3, ILK, IMMT, IMPA1, IMPDH2, INA, INF2, INPP4B, INPP5D, INTS15, IPO11, IPO4, IPO5, IPO7, IPO9, IQGAP1, IQGAP2, IRF4, ISG15, ISLR, ISOC1, IST1, ITGA2, ITGA2B, ITGA3, ITGA4, ITGA5, ITGA6, ITGAL, ITGAM, ITGAV, ITGAX, ITGB1, ITGB2, ITGB3, ITGB3BP, ITGB5, ITGB6, ITGB7, ITIH1, ITIH2, ITIH3
29. ITIH4, ITLN1, ITM2A, ITPR1, ITPR3, IVD, JAG2, JAK1, JAML, JCHAIN, JUNB, JUP, KALRN, KANK2, KARS1, KATNIP, KCND1, KCNH5, KCNMA1, KCTD12, KCTD2, KDELR1, KDELR2, KEL, KHDRBS1, KHSRP, KIAA2013, KIDINS220, KIF12, KIF14, KIF16B, KIF21B, KIF23, KIF24, KIF27, KIF2A, KIF4A, KIF5A, KIF5B, KIF5C, KIFC1, KIR3DL1, KLC1, KLHDC7A, KLHL17, KLK3, KLKB1, KLRG2, KMT5C, KNG1
30. KPNA2, KPNA4, KPNB1, KPRP, KRAS, KRT1, KRT10, KRT13, KRT14, KRT15, KRT16, KRT17, KRT19, KRT2, KRT23, KRT24, KRT27, KRT3, KRT31, KRT33B, KRT34, KRT35, KRT36, KRT4, KRT5, KRT6A, KRT6B, KRT6C, KRT7, KRT71, KRT73, KRT74, KRT75, KRT76, KRT77, KRT78, KRT8, KRT80, KRT82, KRT85, KRT86, KRT9, KRTDAP, KTN1, LACRT, LACTB, LAIR1, LAMA2, LAMA4, LAMA5
31. LAMB1, LAMC1, LAMP1, LAMP2, LAMTOR1, LAMTOR2, LAMTOR3, LAP3, LARS1, LASP1, LAT, LAT2, LBP, LBR, LCK, LCLAT1, LCN2, LCP1, LCP2, LDB3, LDHA, LDHAL6B, LDHB, LDLR, LEG1, LEO1, LETM1, LGALS1, LGALS3, LGALS3BP, LGALS7B, LGALSL, LGSN, LHX3, LILRB1, LIMA1, LIMK2, LIMS1, LIN7C, LIPC, LMAN1, LMAN2, LMNA, LMNB1, LMNB2, LNPEP, LNX2, LONP1, LPCAT1, LPL
32. LRATD2, LRBA, LRFN2, LRG1, LRP1, LRP2BP, LRPPRC, LRRC23, LRRC57, LRRC59, LRRC8A, LRRFIP2, LRRK2, LRRN4, LSAMP, LSM6, LSP1, LSR, LSS, LTA4H, LTBP1, LTF, LUM, LUZP1, LY6G5B, LY6G6F, LY75, LYN, LYPLA1, LYZ, LZTS3, MAB21L1, MACF1, MACROH2A1, MAFB, MAGEA10, MAGEB1, MAGEB10, MAIP1, MAL2, MAML1, MAN1A1, MAN2A2, MAN2C1, MANF, MAOB, MAP3K3, MAP3K6, MAP4K2, MAP4K4
33. MAP7D3, MAPDA, MAPK1, MAPK1IP1L, MAPK3, MAPK8IP3, MAPRE1, MAPRE2, MARCKS, MARCKSL1, MARK1, MARS1, MASP1, MASP2, MAT2A, MATR3, MAVS, MBL2, MC1R, MCAM, MCCC2, MCEMP1, MCM2, MCM3, MCM4, MCM5, MCM6, MCTS1, MCU, MDH1, MDH2, MDK, ME2, MECOM, MED17, MEF2C, MEGF8, MELTF, MEP1A, MESD, MFAP1, MFGE8, MFN2, MGAM, MGAT1, MGAT2, MGLL, MGP, MGST1, MGST2
34. MGST3, MICAL1, MICOS13, MIF, MINPP1, MITD1, MKNK1, MLEC, MLLT1, MME, MMP1, MMP14, MMP24, MMP25, MMP8, MMP9, MMRN1, MMRN2, MMS19, MNDA, MOB1A, MOB3A, MOB4, MOGS, MOV10L1, MPDU1, MPHOSPH8, MPIG6B, MPO, MPP1, MPST, MRC1, MRC2, MRI1, MRPL1, MRPL12, MRPL19, MRPL23, MRPL3, MRPL38, MRPL47, MRPL48, MRPL49, MRPL9, MRPS21, MRPS22, MRPS23, MRPS27, MRPS30, MRPS31
35. MRPS5, MRPS9, MS4A1, MSH2, MSLN, MSN, MST1L, MT-ATP6, MT-CO2, MT-CYB, MT-ND2, MT-ND4, MTAP, MTCH2, MTDH, MTHFD1, MTHFD1L, MTIF2, MTOR, MTPN, MTREX, MTX1, MTX2, MUC1, MUC16, MUC4, MVB12A, MVD, MVP, MX1, MXRA5, MXRA8, MYADM, MYBBP1A, MYCT1, MYDGF, MYH1, MYH10, MYH11, MYH13, MYH14, MYH6, MYH7, MYH9, MYL1, MYL12A, MYL12B, MYL3, MYL4, MYL6
36. MYL6B, MYL9, MYLK, MYO18A, MYO1A, MYO1B, MYO1C, MYO1D, MYO1E, MYO1F, MYO1G, MYO6, MYO7A, MYO9B, MYOF, MYOT, NAA15, NACA, NADK2, NAGA, NAGK, NAMPT, NANS, NAP1L1, NAP1L4, NAPA, NAPRT, NAPSA, NARS1, NAT10, NAXE, NBEAL2, NCF1, NCF1C, NCF2, NCF4, NCK2, NCKAP1, NCKAP1L, NCKIPSD, NCL, NCLN, NCOA4, NCS1, NCSTN, NDRG1, NDST3, NDUFA10, NDUFA12, NDUFA13
37. NDUFA4, NDUFA5, NDUFA8, NDUFA9, NDUFB10, NDUFB4, NDUFB8, NDUFB9, NDUFS1, NDUFS2, NDUFS3, NDUFS4, NDUFS7, NDUFS8, NDUFV1, NDUFV2, NEB, NEDD4L, NEDD8, NEK11, NENF, NES, NET1, NEXN, NF2, NFIA, NHERF1, NHLRC2, NIBAN1, NIBAN2, NID1, NID2, NIPBL, NIPSNAP1, NIPSNAP2, NIPSNAP3A, NIT2, NKX2-2, NLE1, NLGN4X, NLGN4Y, NLN, NLRP12, NLRP4, NME1, NME2, NMI, NMT1, NNT, NOMO1
38. NOMO3, NONO, NOP2, NOP56, NOP9, NOS3, NPC1, NPEPPS, NPLOC4, NPM1, NPTN, NPTXR, NQO1, NQO2, NR1H4, NR2C1, NRAS, NRBP1, NRDC, NSD1, NSDHL, NSF, NSFL1C, NSUN2, NT5C, NT5E, NTHL1, NUCB1, NUCB2, NUDC, NUDT12, NUDT21, NUP210, NUP93, NXF2B, OAS3, OAT, OCRL, OFD1, OGA, OGDH, OIT3, OLA1, OLFM4, OLFML3, OR13C3, OR5H6, ORM1, ORM2, OSBPL8
39. OSMR, OSTC, OSTF1, OTOP3, OTUB1, OVCH1, OXCT1, OXCT2, P3H1, P3H4, P4HA1, P4HA2, P4HB, PA2G4, PABPC1, PACSIN2, PACSIN3, PADI4, PAFAH1B1, PAFAH1B2, PAFAH1B3, PAG1, PAH, PAICS, PALM, PAPPA, PARK7, PARP1, PARP10, PARP4, PARVB, PARVG, PBDC1, PBX2, PCBP1, PCBP2, PCBP3, PCDHA11, PCDHGC5, PCK2, PCMT1, PCNA, PCNX1, PCNX3, PCYOX1, PCYOX1L, PDCD10, PDCD4, PDCD6, PDCD6IP
40. PDCD7, PDE5A, PDHA1, PDHA2, PDHB, PDIA3, PDIA4, PDIA5, PDIA6, PDLIM1, PDLIM5, PDLIM7, PDS5A, PDXK, PDZK1IP1, PDZRN3, PEBP1, PECAM1, PEF1, PEX11A, PEX11B, PF4, PF4V1, PFAS, PFDN4, PFKFB3, PFKL, PFKM, PFKP, PFN1, PGAM1, PGAM2, PGAM4, PGAM5, PGBD2, PGD, PGK1, PGLS, PGLYRP2, PGM1, PGM2, PGM2L1, PGRMC1, PGRMC2, PHB1, PHB2, PHF13, PHGDH, PHKA1, PHLDA3
41. PI16, PI4K2A, PI4KA, PIEZO1, PIGA, PIGK, PIGR, PIGS, PIGU, PIK3CG, PIK3R1, PIKFYVE, PIN1, PIN4, PIP, PIP4K2A, PIP4K2B, PKDREJ, PKHD1L1, PKLR, PKM, PLA2G7, PLAC8, PLBD1, PLCB3, PLCG1, PLCG2, PLCH1, PLCH2, PLD3, PLEC, PLEK, PLEKHG3, PLEKHH1, PLG, PLIN3, PLK1, PLOD1, PLOD2, PLOD3, PLP2, PLPP1, PLPPR4, PLS1, PLS3, PLSCR1, PLSCR3, PLTP, PLXDC2, PLXNA1
42. PLXNB2, PLXNC1, PLXND1, PMFBP1, PML, PMPCA, PMVK, PNISR, PNN, PNP, PNPLA6, PODXL, POFUT1, POFUT2, POLDIP2, POLR2A, POLR2B, PON1, PON2, POR, POSTN, POTEE, PPA1, PPA2, PPARGC1B, PPAT, PPBP, PPCS, PPFIA3, PPIA, PPIAL4A, PPIB, PPIC, PPID, PPIF, PPL, PPM1A, PPM1F, PPP1CA, PPP1CB, PPP1CC, PPP1R12A, PPP1R26, PPP1R7, PPP2CA, PPP2CB, PPP2R1A, PPP2R2A, PPP2R3A, PPP2R5D
43. PPP3CA, PPP6C, PRAF2, PRC1, PRCP, PRDX1, PRDX2, PRDX3, PRDX4, PRDX5, PRDX6, PREP, PREPL, PRF1, PRG2, PRG4, PRIM1, PRKACA, PRKACB, PRKAR1A, PRKAR1B, PRKAR2A, PRKAR2B, PRKCA, PRKCB, PRKCD, PRKCSH, PRKDC, PRKG1, PRLR, PRMT1, PRMT5, PROM1, PROM2, PROS1, PRPF19, PRPF40A, PRPF8, PRPH, PRPS1, PRPS1L1, PRPSAP1, PRPSAP2, PRR4, PRRC1, PRSS1, PRSS3, PRSS38, PRSS8, PRTN3
44. PRXL2A, PSAP, PSAT1, PSCA, PSMA1, PSMA2, PSMA3, PSMA4, PSMA5, PSMA6, PSMA7, PSMA8, PSMB1, PSMB2, PSMB3, PSMB4, PSMB5, PSMB6, PSMB7, PSMB8, PSMB9, PSMC1, PSMC2, PSMC3, PSMC3IP, PSMC4, PSMC5, PSMC6, PSMD1, PSMD10, PSMD11, PSMD12, PSMD13, PSMD14, PSMD2, PSMD3, PSMD5, PSMD6, PSMD7, PSME1, PSME2, PSME3, PSME4, PSMG1, PSMG2, PSTPIP2, PTBP1, PTCD3, PTER, PTGDS
45. PTGES2, PTGES3, PTGFRN, PTGR1, PTGS1, PTGS2, PTK7, PTPA, PTPDC1, PTPN1, PTPN11, PTPN12, PTPN23, PTPN6, PTPRA, PTPRC, PTPRCAP, PTPRF, PTPRJ, PTPRN, PTPRO, PTRH2, PTX3, PTX4, PUM2, PUM3, PWP2, PWWP3A, PYCARD, PYCR2, PYCR3, PYGB, PYGL, PYGM, QARS1, QDPR, QPCTL, QRFPR, QSOX1, RAB10, RAB11A, RAB11B, RAB13, RAB14, RAB15, RAB18, RAB1A, RAB1B, RAB21, RAB22A
46. RAB24, RAB25, RAB27A, RAB27B, RAB2A, RAB2B, RAB31, RAB32, RAB33B, RAB34, RAB35, RAB37, RAB3A, RAB3B, RAB3C, RAB3D, RAB4A, RAB5A, RAB5B, RAB5C, RAB6A, RAB6B, RAB7A, RAB8A, RAB8B, RAB9A, RAB9B, RAC1, RAC2, RAC3, RACGAP1, RACK1, RAD23B, RAD51, RAD51AP1, RADIL, RALA, RALB, RAN, RANBP1, RANBP6, RAP1A, RAP1B, RAP1GDS1, RAP2A, RAP2B, RAP2C, RARRES2, RARS1, RASA1
47. RASA3, RASD1, RASGRF2, RASGRP2, RASIP1, RBBP4, RBL2, RBM14, RBMX, RBP4, RBP5, RCC2, RCN1, RCN3, RDH11, RDX, REEP5, RELCH, RELN, RER1, RETN, REV3L, REXO2, RFC4, RFTN1, RGCC, RGS10, RGS18, RGS22, RHAG, RHCE, RHCG, RHEB, RHOA, RHOB, RHOC, RHOF, RHOG, RIDA, RIMS1, RNASE2, RNASE3, RNF125, RNF213, RNF40, RNH1, RNPEP, RO60, ROBO2, ROBO4
48. ROCK1, ROCK2, RP2, RPA1, RPGR, RPIA, RPL10, RPL10A, RPL10L, RPL11, RPL12, RPL13, RPL13A, RPL14, RPL15, RPL17, RPL18, RPL18A, RPL19, RPL21, RPL22, RPL23, RPL23A, RPL24, RPL26, RPL26L1, RPL27, RPL27A, RPL28, RPL29, RPL3, RPL30, RPL31, RPL32, RPL34, RPL35, RPL35A, RPL36, RPL38, RPL4, RPL5, RPL6, RPL7, RPL7A, RPL8, RPL9P8, RPLP0, RPLP0P6, RPLP1, RPLP2
49. RPN1, RPN2, RPS10, RPS11, RPS13, RPS14, RPS15, RPS15A, RPS16, RPS17, RPS18, RPS19, RPS2, RPS20, RPS21, RPS23, RPS24, RPS25, RPS26, RPS27A, RPS27L, RPS28, RPS29, RPS3, RPS3A, RPS4X, RPS4Y2, RPS5, RPS6, RPS6KA2, RPS6KA3, RPS7, RPS8, RPS9, RPSA, RPSA2, RRAS, RRAS2, RRM1, RRM2, RSBN1L, RSL1D1, RSU1, RTCB, RTN1, RTN2, RTN3, RTN4, RTRAF, RUVBL1
50. RUVBL2, S100A10, S100A11, S100A12, S100A13, S100A14, S100A16, S100A4, S100A6, S100A7, S100A8, S100A9, S100P, S1PR1, SAA1, SAA4, SACM1L, SACS, SAGE1, SAMHD1, SAMM50, SAR1A, SARG, SARM1, SARNP, SARS1, SART1, SART3, SBNO2, SCAMP2, SCAMP3, SCARB1, SCARB2, SCCPDH, SCFD1, SCGB2A1, SCLY, SCN10A, SCN8A, SCP2, SCPEP1, SCT, SDC1, SDCBP, SDCBP2, SDHA, SDHB, SDK2, SEC11A, SEC22B
51. SEC23A, SEC23B, SEC24A, SEC24C, SEC31A, SEC61A1, SEC61B, SEC63, SELE, SELENBP1, SELENOF, SELENOO, SELENOP, SELENOT, SELP, SEMG2, SEPTIN1, SEPTIN11, SEPTIN2, SEPTIN5, SEPTIN6, SEPTIN7, SEPTIN9, SERBP1, SERPINA1, SERPINA3, SERPINA4, SERPINA5, SERPINA6, SERPINA7, SERPINA9, SERPINB1, SERPINB10, SERPINB12, SERPINB6, SERPINB8, SERPINB9, SERPINC1, SERPIND1, SERPINE1, SERPINE2, SERPINF1, SERPINF2, SERPING1, SERPINH1, SET, SETD1B, SETDB1, SF3A1, SF3A3
52. SF3B1, SF3B3, SF3B4, SFN, SFPQ, SFRP1, SFT2D1, SFT2D2, SFTPA2, SFTPB, SFXN1, SFXN3, SGSM2, SGSM3, SH2D1A, SH2D3A, SH3BGRL, SH3BGRL2, SH3BGRL3, SHBG, SHMT1, SHMT2, SHPRH, SIGLEC9, SIGMAR1, SIPA1L3, SIT1, SKAP1, SKAP2, SKIC2, SKIC3, SKP1, SLAMF1, SLC12A1, SLC12A2, SLC12A3, SLC12A7, SLC12A8, SLC14A1, SLC16A1, SLC16A3, SLC1A1, SLC1A4, SLC1A5, SLC22A11, SLC25A1, SLC25A10, SLC25A11, SLC25A12, SLC25A13
53. SLC25A24, SLC25A25, SLC25A3, SLC25A31, SLC25A4, SLC25A5, SLC25A6, SLC26A10P, SLC28A3, SLC2A1, SLC2A14, SLC2A3, SLC2A5, SLC30A1, SLC34A2, SLC36A2, SLC39A3, SLC39A4, SLC3A2, SLC40A1, SLC43A1, SLC43A3, SLC44A1, SLC44A2, SLC44A4, SLC4A1, SLC4A7, SLC5A2, SLC6A14, SLC6A20, SLC7A1, SLC7A5, SLC8A1, SLC9A9, SLCO1C1, SLCO4C1, SLITRK1, SLITRK2, SLK, SLMAP, SMC1A, SMC2, SMC3, SMG1, SMIM24, SMPDL3B, SNAP23, SNAP29, SNCA, SND1
54. SNRNP200, SNRNP40, SNRNP70, SNRPA, SNRPA1, SNRPD1, SNRPD3, SNRPE, SNRPG, SNTB1, SNX10, SNX18, SNX2, SNX27, SNX3, SNX6, SOD1, SOD2, SPARC, SPATA31H1, SPCS2, SPCS3, SPG11, SPN, SPP1, SPP2, SPR, SPRR2E, SPRR2G, SPRR3, SPTA1, SPTAN1, SPTB, SPTBN1, SPTBN5, SPTLC1, SPTLC2, SQOR, SRC, SRCAP, SRGAP2, SRGN, SRI, SRM, SRP14, SRP68, SRPRB, SRSF1, SRSF10, SRSF2
55. SRSF3, SRSF6, SRSF7, SRSF8, SSB, SSBP1, SSH2, SSR1, SSR2, SSR3, SSR4, SSRP1, ST13, ST8SIA6, STAB1, STAG1, STAG2, STAT1, STAT3, STAT4, STAT5A, STATH, STIL, STIM1, STIP1, STK10, STK24, STK25, STK26, STK3, STK4, STK40, STMN1, STOM, STOML2, STRAP, STRBP, STRN, STT3A, STT3B, STX11, STX16, STX3, STX4, STX5, STX7, STXBP2, STXBP3, STYXL1, SUB1
56. SUCLG1, SUCLG2, SUGP2, SULT1A1, SUMF2, SUN2, SUPT16H, SURF4, SUSD2, SVIP, SWAP70, SYK, SYNCRIP, SYNE1, SYNE2, SYNGR1, SYNGR2, SYNJ1, SYNJ2BP, SYNPO2, SYPL1, SYTL4, TAAR5, TACSTD2, TAF2, TAGLN, TAGLN2, TALDO1, TAOK1, TAOK3, TAP1, TAPBPL, TARS1, TBC1D3H, TBCA, TBXAS1, TCERG1, TCIRG1, TCN1, TCP1, TECR, TEKT1, TEKT5, TEP1, TET1, TF, TFAM, TFRC, TGFB1, TGFB1I1
57. TGFBI, TGM1, TGM2, TGM3, TGM4, THAP6, THAP9, THBD, THBS1, THBS2, THBS4, THEM4, THEMIS, THOC2, THOP1, THY1, TIMM13, TIMM44, TIMM50, TIMP1, TIMP3, TINAGL1, TJP2, TKFC, TKT, TKTL1, TLL1, TLN1, TLN2, TLR2, TM9SF2, TMA7, TMBIM1, TMC4, TMC5, TMED10, TMED2, TMED3, TMED4, TMED5, TMED7, TMED9, TMEM109, TMEM126A, TMEM156, TMEM165, TMEM237, TMEM256, TMEM30A, TMEM33
58. TMEM40, TMEM41B, TMEM45B, TMEM63A, TMEM68, TMEM91, TMOD1, TMOD3, TMPO, TMPRSS2, TMT1A, TMX1, TMX3, TMX4, TNFAIP2, TNFAIP3, TNFAIP8, TNIK, TNIP1, TNPO1, TNPO2, TNRC6C, TNS2, TNXB, TOGARAM1, TOLLIP, TOM1, TOMM22, TOMM40, TOMM70, TOP1, TOP2B, TOR1A, TOR1AIP1, TOR4A, TP53BP1, TP53I13, TPBG, TPD52L2, TPI1, TPM1, TPM2, TPM3, TPM4, TPO, TPP1, TPP2, TPR, TPT1, TRA2A
59. TRA2B, TRAK1, TRAK2, TRAM1, TRAP1, TRAPPC3L, TRAPPC8, TREML1, TRIM10, TRIM23, TRIM58, TRIP11, TRIP6, TRMT6, TRPM7, TRPV2, TSG101, TSN, TSPAN1, TSPAN14, TSPAN3, TSPAN8, TSPAN9, TSPO, TST, TTBK1, TTC7A, TTLL3, TTN, TTR, TTYH3, TUBA1A, TUBA1B, TUBA1C, TUBA3C, TUBA3D, TUBA4A, TUBA8, TUBB, TUBB1, TUBB2B, TUBB3, TUBB4A, TUBB4B, TUBB6, TUBB8, TUBE1, TUBGCP3, TUFM, TUT4
60. TWF2, TXK, TXN, TXNDC12, TXNDC5, TXNIP, TXNL1, TXNRD1, TYK2, TYMP, TYROBP, U2AF1, UACA, UBA1, UBA52, UBA7, UBASH3A, UBASH3B, UBB, UBC, UBD, UBE2K, UBE2L3, UBE2N, UBE2NL, UBE2O, UBE2V1, UBE2V2, UBL3, UBR4, UBXN1, UBXN6, UCHL1, UCHL3, UEVLD, UFL1, UFM1, UGDH, UGGT1, UGP2, UGT1A1, UGT1A4, UMOD, UNC13D, UNC45A, UNC45B, UPK1A, UPK1B, UPK3A, UPK3B
61. UQCRB, UQCRC1, UQCRC2, UQCRFS1, UROD, USO1, USP11, USP14, USP24, USP34, USP39, USP5, USP7, USP9X, UTP20, UTRN, VAMP2, VAMP3, VAMP7, VAMP8, VAPA, VAPB, VARS1, VASN, VASP, VAT1, VCAM1, VCL, VCP, VDAC1, VDAC2, VDAC3, VIM, VKORC1L1, VMA21, VNN1, VPS13B, VPS13C, VPS25, VPS26A, VPS28, VPS29, VPS35, VPS37B, VPS37D, VPS45, VPS4B, VPS8, VSIG4, VSX1
62. VTA1, VTN, VWF, WARS1, WASF2, WASHC5, WASL, WDFY3, WDFY4, WDR1, WDR12, WDR44, WDR6, WDR77, WDR87, WNT6, WRAP73, WRN, XAGE1B, XK, XPNPEP1, XPNPEP2, XPO1, XPO5, XPO7, XPOT, XRCC3, XRCC5, XRCC6, XRN2, XYLT2, YARS1, YARS2, YBX3, YES1, YKT6, YWHAB, YWHAE, YWHAG, YWHAH, YWHAQ, YWHAZ, ZBTB26, ZBTB5, ZC3H14, ZG16B, ZMPSTE24, ZNF157, ZNF185, ZNF197
63. ZNF225, ZNF318, ZNF419, ZNF44, ZNF443, ZNF445, ZNF529, ZNF626, ZP2, ZW10, ZYX